Pathway: malonyl-CoA biosynthesis
Organism: Xanthomonas oryzae pv. oryzae (strain MAFF 311018)

Class: Lipid metabolism

Sub-pathway: malonyl-CoA from acetyl-CoA
Step 1 of 1: Acetyl-coenzyme A carboxylase carboxyl transferase subunit alpha, gene accA (XOO1851), UniProt Q2P4C1, EC 2.1.3.15
  N(6)-carboxybiotinyl-L-lysyl-[protein] + acetyl-CoA = N(6)-biotinyl-L-lysyl-[protein] + malonyl-CoA [RHEA:54728]
  Location: Cytoplasm
  Function: Component of the acetyl coenzyme A carboxylase (ACC) complex. First, biotin carboxylase catalyzes the carboxylation of biotin on its carrier protein (BCCP) and then the CO(2) group is transferred by the carboxyltransferase to acetyl-CoA to form malonyl-CoA.
  Evidence for the pathway: by sequence model
Step 1 of 1: Acetyl-coenzyme A carboxylase carboxyl transferase subunit beta, gene accD (XOO3078), UniProt Q2P0U4, EC 2.1.3.15
  N(6)-carboxybiotinyl-L-lysyl-[protein] + acetyl-CoA = N(6)-biotinyl-L-lysyl-[protein] + malonyl-CoA [RHEA:54728]
  Cofactors: Zn(2+)
  Location: Cytoplasm
  Function: Component of the acetyl coenzyme A carboxylase (ACC) complex. Biotin carboxylase (BC) catalyzes the carboxylation of biotin on its carrier protein (BCCP) and then the CO(2) group is transferred by the transcarboxylase to acetyl-CoA to form malonyl-CoA.
  Evidence for the pathway: by sequence model
